Glycerophospholipid metabolism in Aeromonas salmonicida (strain A449)

Class: Membrane lipid metabolism

Member: Glycerol-3-phosphate dehydrogenase [NAD(P)+], gene gpsA (ASA_4101), UniProt A4ST20, EC 1.1.1.94
  dihydroxyacetone phosphate + NADH + H(+) => sn-glycerol 3-phosphate + NAD(+) [RHEA:11092]
  dihydroxyacetone phosphate + NADPH + H(+) => sn-glycerol 3-phosphate + NADP(+) [RHEA:11096]
  Location: Cytoplasm
  Evidence for the pathway: by sequence model
